Pathway figure: Schematic diagram illustrating the potential mechanisms underlying 2 Hz EA-mediated analgesic effect on SNI-induced neuropathic pain
Paper: Electroacupuncture Modulates Spinal BDNF/TrκB Signaling Pathway and Ameliorates the Sensitization of Dorsal Horn WDR Neurons in Spared Nerve Injury Rats. Meng Xue, et al. Int J Mol Sci. 2020 Sep;21(18):6524. PMC7555233, F9
Candidate Homo sapiens genes, from OCR of the figure and alias matching: SP6, BDNF, BDNF-AS, NTRK2

Caption: Schematic diagram illustrating the potential mechanisms underlying 2 Hz EA-mediated analgesic effect on SNI-induced neuropathic pain. Administration of 2 Hz EA to SNI rats alleviated mechanical hypersensitivity via the inhibition of BDNF/TrκB signaling cascade-mediated hyperexcitability of dorsal horn WDR neurons in the spinal cord.
